MNXR157294: FAD 19

Reaction: D2h-dodecanoyl-CoA (MNXM1092750) + NAD(+) (MNXM8) = dodecanedioyl-CoA (MNXM1092904) + NADH (MNXM10)
Not balanced or not checked.
Compounds:
- D2h-dodecanoyl-CoA (MNXM1092750; biggM:d2hdodcoa)
- NAD(+) (MNXM8; chebi:57540), C21H26N7O14P2, charge -1, SMILES NC(=O)C1=CC=C[N+]([C@@H]2O[C@H](COP(=O)([O-])OP(=O)([O-])OC[C@H]3O[C@@H](N4C=NC5=C4N=CN=C5N)[C@H](O)[C@@H]3O)[C@@H](O)[C@H]2O)=C1
- dodecanedioyl-CoA (MNXM1092904; chebi:76315), C33H51N7O19P3S, charge -5, SMILES CC(C)(COP(=O)([O-])OP(=O)([O-])OC[C@H]1O[C@@H](N2C=NC3=C2N=CN=C3N)[C@H](O)[C@@H]1OP(=O)([O-])[O-])[C@@H](O)C(=O)NCCC(=O)NCCSC(=O)CCCCCCCCCCC(=O)[O-]
- NADH (MNXM10; chebi:57945), C21H27N7O14P2, charge -2, SMILES NC(=O)C1=CN([C@@H]2O[C@H](COP(=O)([O-])OP(=O)([O-])OC[C@H]3O[C@@H](N4C=NC5=C4N=CN=C5N)[C@H](O)[C@@H]3O)[C@@H](O)[C@H]2O)C=CC1

The same reaction in each source database:
- BiGG FAD_19 (FAD 19): Nicotinamide adenine dinucleotide - reduced + Dodecanoyl-CoA = Nicotinamide adenine dinucleotide + D2h-dodecanoyl-CoA
